Tricarboxylic acid cycle in Rickettsia akari

Class: Carbohydrate metabolism

Sub-pathway: isocitrate from oxaloacetate
Step 1 of 2: Citrate synthase, gene gltA, UniProt Q59730, EC 2.3.3.16
  oxaloacetate + acetyl-CoA + H2O = citrate + CoA + H(+) [RHEA:16845]
